Calcitriol
Danio rerio, Comparative Toxicogenomics Database, MeSH D002117

Calcitriol results in increased activity of protein:
- vdra (PMID 17997857)

Interactions in context:
- Calcitriol inhibits the reaction [RSL3 compound results in decreased expression of GPX4A mRNA] (PMID 38081571)
- Calcitriol inhibits the reaction [RSL3 compound results in decreased expression of GPX4B mRNA] (PMID 38081571)
- Calcitriol inhibits the reaction [RSL3 compound results in increased expression of HAMP mRNA] (PMID 38081571)
- Calcitriol inhibits the reaction [RSL3 compound results in increased expression of IL1B mRNA] (PMID 38081571)
- Calcitriol inhibits the reaction [RSL3 compound results in increased expression of IL6 mRNA] (PMID 38081571)
- Calcitriol inhibits the reaction [RSL3 compound results in decreased expression of KEAP1A mRNA] (PMID 38081571)
- [Calcitriol co-treated with RSL3 compound] results in increased expression of NFE2L2A mRNA (PMID 38081571)
- Calcitriol promotes the reaction [RSL3 compound results in increased expression of NFE2L2A mRNA] (PMID 38081571)
- Calcitriol inhibits the reaction [RSL3 compound results in increased expression of RELA mRNA] (PMID 38081571)
- Calcitriol binds to and results in increased expression of VDR protein (PMID 18410235)
- Calcitriol binds to and results in increased activity of VDRA protein (PMID 25279795)
- Calcitriol binds to and results in increased activity of VDRB protein (PMID 25279795)

Effects on cell and tissue processes:
- Calcitriol inhibits the reaction [RSL3 compound results in decreased glutathione peroxidase activity], in Embryo, Nonmammalian (PMID 38081571)
- Calcitriol inhibits the reaction [RSL3 compound results in decreased larval development], in Embryo, Nonmammalian (PMID 38081571)
- Calcitriol inhibits the reaction [RSL3 compound results in decreased mitochondrion organization], in Embryo, Nonmammalian, Liver, Mitochondria (PMID 38081571)
- Calcitriol inhibits the reaction [[RSL3 compound results in increased reactive oxygen species metabolic process] which results in increased abundance of Reactive Oxygen Species], in Embryo, Nonmammalian (PMID 38081571)
